A pathway in Homo sapiens.

Interactions (the order is not curated; it follows the arrows of the diagram):
1. Contractile agonist -> Contractile receptor
2. Contractile receptor -> (PLCB1 (LOC105372522), PLCB2, PLCB3, PLCB4)
3. Contractile receptor -> [Calcium sensitization pathway]
4. (PLCB1 (LOC105372522), PLCB2, PLCB3, PLCB4) -> IP3
5. IP3 -> [Calcium dependent pathway]
6. [Calcium sensitization pathway] -> (MYL1, MYL2, MYL3, MYL4)
7. (MYL1, MYL2, MYL3, MYL4) -> (MYL1 {P}, MYL2 {P}, MYL3 {P}, MYL4 {P})
8. (MYL1 {P}, MYL2 {P}, MYL3 {P}, MYL4 {P}) -> (MYL1, MYL2, MYL3, MYL4) (promoted by [Calcium dependent pathway])
9. (MYL1 {P}, MYL2 {P}, MYL3 {P}, MYL4 {P}) -> Bronchoconstriction
10. Albuterol -> ADRB2
11. ADRB2 binds GNAS
12. GNAS -> ATP
13. ATP -> cAMP
14. cAMP -> PRKACA:PRKACB:PRKAR1A:PRKAR1B complex
15. cAMP -> PRKAR2B (PRKAR1B):PRKACA:PRKACB:PRKAR2A complex
16. PRKACA:PRKACB:PRKAR1A:PRKAR1B complex -| [Calcium sensitization pathway]
17. PRKACA:PRKACB:PRKAR1A:PRKAR1B complex -> CREB1
18. PRKACA:PRKACB:PRKAR1A:PRKAR1B complex -| Bronchoconstriction
19. CREB1 -> (CREB1, GRE)
20. CREB1 -> CREB1 [nucleus]
21. PRKAR2B (PRKAR1B):PRKACA:PRKACB:PRKAR2A complex -| [Calcium sensitization pathway]
22. PRKAR2B (PRKAR1B):PRKACA:PRKACB:PRKAR2A complex -> CREB1
23. PRKAR2B (PRKAR1B):PRKACA:PRKACB:PRKAR2A complex -| Bronchoconstriction
24. Budesonide -> NR3C1
25. NR3C1 -> GRE [nucleus]
26. (ADCY1, ADCY2, ADCY3, ADCY4, ADCY5, ADCY6, ADCY7, ADCY8, ADCY9) binds GNAS

Genes and proteins (26): ADRB2, MYL1, MYL2, MYL3, MYL4, LOC105372522, PLCB2, ADCY1, NR3C1, CREB1, ADCY2, ADCY3, ADCY4, ADCY5, ADCY6, ADCY7, ADCY8, ADCY9, PRKACA, PRKACB, PRKAR1A, PRKAR1B, PRKAR2A, PLCB3, PLCB4, GNAS

Metabolites: cAMP, Contractile agonist, Albuterol, Budesonide, IP3, ATP

This is the pathway: Albuterol and budesonide therapy for asthma
Homo sapiens pathway, WikiPathways WP5503
Classified as: asthma pathway; bronchial smooth muscle cell; asthma; drug pathway

"A model for the molecular synergy between β2-agonists and GCs in modulating airway inflammation and bronchoconstriction in asthma. Glucocorticoids mediate their cellular responses by activating cytosolic GRα or mGR. The genomic effects of GCs modulate gene expression, which can typically take hours to occur. In contrast, GCs can also have nongenomic effects, which occur immediately or within minutes. GCs can also enhance cAMP generation induced by β2-agonists that can then inhibit a variety of procontractile signaling events to reverse bronchoconstriction."  From Figure 1 in https://www.sciencedirect.com/science/article/pii/S2213219824001454.

Linked pathways: Calcium sensitization pathway; Calcium dependent pathway
Diagram labels: Adenylate cyclase; Membrane-associated glucocorticoid receptor (mGR); Phospholipase C-beta; Airway smooth muscle cell; Glucocorticoid receptor alpha (Gra); PKA; PKA type I; Myosin light chain (MLC); Glucocorticoid response element; Mainly in cytosol; PKA type II; Nucleus; Mainly bound to membranes and microtubules
References:
- Panettieri RA Jr et al. (2024) The Use of Albuterol/Budesonide as Reliever Therapy to Reduce Asthma Exacerbations. J Allergy Clin Immunol Pract. PMID 38316182